ruvA to ruvB operon
Bacillus subtilis 168, SubtiWiki

Genes in order:
1. ruvA (BSU_27740): Holliday junction DNA helicase
2. ruvB (BSU_27730): Holliday junction DNA helicase

Repressed by: lexA
